Organism: Homo sapiens

Regulation collected from pathway and interaction resources:
- PCDH19 (Protocadherin-19) activates [this gene product] [SIGNOR; PMID 29360992]
- Signalling regulators without a cited paper, each activates [this gene product]: UBA1, UBE2A, UBE3A [Wang]

Intercellular roles and location: cell surface, extracellular, intracellular, ion channel, plasma membrane, plasma membrane transmembrane, receptor, transmembrane, transporter

Target: GABRA2
Identifier: P47869
Protein name: Gamma-aminobutyric acid receptor subunit alpha-2